Olfr212 (MGI:MGI:3030046)
Organism: Mus musculus
Type: Gene Ontology causal activity model

Annotated activities:
- Or6d12 acts causally upstream of or within sensory perception of smell [PMID 14611657]
- Or6d12 acts causally upstream of or within G protein-coupled receptor signaling pathway [PMID 14611657]
- Or6d12 has olfactory receptor activity [PMID 14611657]
Other statements:
- Or6d12 (located in membrane) [PMID 14611657]